Operon: fadL
Organism: Escherichia coli K-12 MG1655
Source: RegulonDB 14.5
Location: 2461306-2462646, forward strand
Promoter sequences: the transcription start is the capital letter

Genes in order:
1. fadL (b2344): long-chain fatty acid outer membrane channel / bacteriophage T2 receptor

Transcription units:
- fadL, from promoter fadLp (sigma38), start -101 from fadL, sequence tttgaaaaaagatagaaacatacttgcaacattccagctggtccgacctatactctcgccActggtctgatttctaagatg; activated by ppGpp, PhoP-phosphorylated, CRP-cyclic-AMP; repressed by Rob, ArcA-phosphorylated, FadR, OmpR-P, RybB. Weak evidence, PMID 1987139, 23029459.
